Organism: Rattus norvegicus
Source: PhosphoSitePlus regulatory sites

Modified sites with a known effect (5):
- S69 phosphorylation: KKRIIYDsDSESEET | function: intracellular localization | process: transcription, inhibited | PMID 10625661
- S71 phosphorylation: RIIYDSDsESEETVQ | function: intracellular localization | process: transcription, inhibited | PMID 10625661
- T110 phosphorylation: PVTYISEtDEDDDFL | function: intracellular localization | process: transcription, inhibited | PMID 10625661
- S245 phosphorylation: TKKARKDsEEGESFS | process: transcription, induced | PMID 10625661
- S361 phosphorylation: GSPTKREsVSPEDSE | process: transcription, induced | PMID 10625661

Protein: Rfc1 (replication factor C subunit 1)
Protein type: DNA replication
UniProt: D3ZFT1
